Pathway figure: Presents a schematic diagram illustrating the role of IGF-2 in the pathogenesis of NMOSD
Paper: Therapeutic effects of IGF-2 on NMOSD by inhibiting astrocyte apoptosis through modulation of the IGF-1R/PI3K/AKT signaling pathway. Yingyu Zhang, et al. Sci Rep. 2026;16(NA). PMC12905118, F5
Text mining of the figure suggests these Homo sapiens genes: IGF2, AQP4, TNF, BAX

Caption: Presents a schematic diagram illustrating the role of IGF-2 in the pathogenesis of NMOSD. IGF-2 is shown to activate the IGF-1R/PI3K/AKT signaling pathway in astrocytes. This activation, in turn, influences downstream apoptosis-related factors and inhibits the release of inflammatory factors within the astrocytes
